5 reactions in ModelSEED biochemistry, ordered through shared intermediates.

1. O2 + cis-5-enoyl-CoA <=> H2O2 + trans-2-cis-5-dienoyl-CoA
  RXN-12518.c, rxn22963; EC 1.3.3.6
2. trans-2-cis-5-dienoyl-CoA <=> trans-3-cis-5-dienoyl-CoA
  RXN-12519.c, rxn22965; EC 5.3.3.8
3. trans-3-cis-5-dienoyl-CoA <=> TETRADEHYDROACYL-COA
  RXN-12520.c, rxn22966; EC 5.3.3.-
4. NADPH + TETRADEHYDROACYL-COA <=> NADP + Trans-3-enoyl-CoAs
  RXN-12521.c, rxn22968; EC 1.3.1.34
5. Trans-3-enoyl-CoAs <=> TRANS-D2-ENOYL-COA
  RXN-7836.c, rxn24471; EC 5.3.3.8

These steps belong to the MetaCyc pathway fatty acid beta-oxidation V (unsaturated, odd number, di-isomerase-dependent).
Classes: Fatty Acid Degradation; Fatty Acid and Lipid Degradation; Degradation/Utilization/Assimilation